CD28: innate immunity interactions
Curated in InnateDB. Organism: Homo sapiens.

CD28 physically interacts with PIK3R1 (physical interaction). anti tag coimmunoprecipitation, T cell, T-lymphocyte, PMID 11526404; unspecified method, PMID 8621607
PIK3R1 interacts with CD28 (physical association). affinity chromatography technology, PMID 8621607; affinity chromatography technology, PMID 19190244; coimmunoprecipitation, CD4-positive helper T cell, PMID 18641334